Signaling pathway involved in the progression of diabetic cardiomyopathy
Pathophysiology, Clinical Characteristics of Diabetic Cardiomyopathy: Therapeutic Potential of Natural Polyphenols. Neha Atale, et al. Front Nutr. 2020;7:564352. PMC7744342, F1

Signaling pathway involved in the progression of diabetic cardiomyopathy. AGEs, advanced glycation end-products; ASK1, apoptotic signal regulating kinase-1; GLUT-4, glucose transporter-4; GPCR, G protein coupled receptor; HBP, hexosamine biosynthesis pathway; JNK, c-Jun N-terminal kinase; NADPH, nicotinamide adenine dinucleotide phosphate; NCX, sodium–calcium exchanger; O-GlcNAc, O-linked beta-N-acetylglucosamine; p38, p38 MAPK; PKCβ, protein kinase C-β; RyR, ryanodine receptor SERCA, sarcoplasmic reticulum Ca2+ ATPase; NF-κB, nuclear factor- κB.
